Regulon: LiuR regulon
Species: Chromobacterium violaceum ATCC 12472
Database: RegPrecise 3
Biological process: Branched-chain amino acid degradation
Regulator family: MerR
Regulator locus tag: CV1779, CV2087
Regulog: LiuR - Various betaproteobacteria
Regulator type: Transcription factor
Regulation mode: repressor
Size: 21 genes in 6 operons
Method: comparative genomics reconstruction; positions are relative to the first gene's start codon

Regulated operons:
Operon aacS2
  Sites: ATTTACGTTTACGTAATC at -54 (score 5.8); GTTTACGTAATCGTCAAT at -48 (score 4.8)
  aacS2 (CV1780): Acetoacetyl-CoA synthetase (EC 6.2.1.16) / Long-chain-fatty-acid--CoA ligase (EC 6.2.1.3)
Operon ivdG-ivdB-ivdC-ivdE-ivdD-ivdF
  Sites: GTTGACGTTGACGTAAAC at -66 (score 6.1); GTTGACGTAAACGTCAAG at -60 (score 5.5)
  ivdG (CV2086): 3-hydroxybutyryl-CoA dehydrogenase (EC 1.1.1.157)
  ivdB (CV2085): Methylmalonate-semialdehyde dehydrogenase (EC 1.2.1.27)
  ivdC (CV2084): Branched-chain acyl-CoA dehydrogenase (EC 1.3.99.12)
  ivdE (CV2083): Enoyl-CoA hydratase [valine degradation] (EC 4.2.1.17)
  ivdD (CV2082): 3-hydroxyisobutyryl-CoA hydrolase (EC 3.1.2.4)
  ivdF (CV2081): 3-hydroxyisobutyrate dehydrogenase (EC 1.1.1.31)
Operon CV0303-CV0302
  Sites: TTTGACGTTGACGTAAAC at -268 (score 5.8); GTTGACGTAAACGTAAAC at -262 (score 6.2)
  CV0303: Indolepyruvate ferredoxin oxidoreductase, alpha and beta subunits
  CV0302: hypothetical protein
Operon liuA-CV1765-liuB-liuC-liuD-CV1761-CV1760-liuE-aacS
  Sites: ATTGACGCTTACGTAAAC at -80 (score 6.5); GCTTACGTAAACGTAAGC at -74 (score 5.3)
  liuA (CV1766): Isovaleryl-CoA dehydrogenase (EC 1.3.99.10)
  CV1765: hypothetical protein
  liuB (CV1764): Methylcrotonyl-CoA carboxylase carboxyl transferase subunit (EC 6.4.1.4)
  liuC (CV1763): Methylglutaconyl-CoA hydratase (EC 4.2.1.18)
  liuD (CV1762): Methylcrotonyl-CoA carboxylase biotin-containing subunit (EC 6.4.1.4)
  CV1761: FOG: TPR repeat protein
  CV1760: probable transcriptional regulator (AraC/XylS family)
  liuE (CV1759): Hydroxymethylglutaryl-CoA lyase (EC 4.1.3.4)
  aacS (CV1758): Acetoacetyl-CoA synthetase [leucine] (EC 6.2.1.16)
Operon liuR
  Sites: ATTGACGATTACGTAAAC at -81 (score 6.1); GATTACGTAAACGTAAAT at -75 (score 5)
  liuR (CV1779): Predicted transcriptional regulator LiuR of leucine degradation pathway, MerR family
Operon liuR-ivdA
  Sites: CTTGACGTTTACGTCAAC at -93 (score 6.4); GTTTACGTCAACGTCAAC at -87 (score 5.5)
  liuR (CV2087): Predicted transcriptional regulator LiuR of leucine degradation pathway, MerR family
  ivdA (CV2088): Acetyl-CoA C-acyltransferase (EC 2.3.1.16)
